Adenosine monophosphate activated protein kinase contributes to skeletal muscle health through the control of mitochondrial function
Adenosine monophosphate activated protein kinase contributes to skeletal muscle health through the control of mitochondrial function. Yan Yan, et al. Front Pharmacol. 2022;13:947387. PMC9632297, F4

Mitochondrial dysfunction promotes the skeletal muscle atrophy. When mitochondrial function is disrupted, ROS production increases, ATP synthesis decreases and other pathways lead to the activation of apoptosis pathway in muscle tissue, enhanced protein degradation, increased autophagy, muscle fiber breakdown, and eventually induce skeletal muscle atrophy. ROS: reactive oxygen species, AIF: apoptosis-inducing factor, FoxO3: forkhead box O 3.

Text mining of the figure suggests these Homo sapiens genes: ATP8A2, PRKAA1, PRKAA2, PRKAB1, PRKAB2, PRKAG1, PRKAG2, PRKAG3, FOXO3, AIFM1, PSMA1, PSMA2, PSMA3, PSMA4, PSMA5, PSMA6, PSMA7, PSMA8, PSMB1, PSMB10, PSMB2, PSMB3, PSMB4, PSMB5, PSMB6, PSMB7, PSMB8, PSMB9, PSMC1, PSMC2, PSMC3, PSMC4, PSMC5, PSMC6, PSMD1, PSMD10, PSMD11, PSMD12, PSMD13, PSMD14, PSMD2, PSMD3, PSMD4, PSMD5, PSMD6, PSMD7, PSMD8, PSMD9, PSME1, PSME2, PSME3, PSMF1, SEM1, USP5
